L-lysine biosynthesis via DAP pathway in Limosilactobacillus reuteri (strain DSM 20016) (Lactobacillus reuteri)

Class: Amino-acid biosynthesis

Sub-pathway: (S)-tetrahydrodipicolinate from L-aspartate
Step 3 of 4: 4-hydroxy-tetrahydrodipicolinate synthase, gene dapA (Lreu_0615), UniProt A5VJ58, EC 4.3.3.7
  L-aspartate 4-semialdehyde + pyruvate = (2S,4S)-4-hydroxy-2,3,4,5-tetrahydrodipicolinate + H2O + H(+) [RHEA:34171]
  Location: Cytoplasm
  Function: Catalyzes the condensation of (S)-aspartate-beta-semialdehyde [(S)-ASA] and pyruvate to 4-hydroxy-tetrahydrodipicolinate (HTPA).
  Evidence for the pathway: by sequence model

Sub-pathway: LL-2,6-diaminopimelate from (S)-tetrahydrodipicolinate (acetylase route)
Step 1 of 3: 2,3,4,5-tetrahydropyridine-2,6-dicarboxylate N-acetyltransferase, gene dapH (Lreu_0613), UniProt A5VJ56, EC 2.3.1.89
  (S)-2,3,4,5-tetrahydrodipicolinate + acetyl-CoA + H2O = L-2-acetamido-6-oxoheptanedioate + CoA [RHEA:13085]
  Evidence for the pathway: by sequence model
Step 3 of 3: N-acetyldiaminopimelate deacetylase, gene Lreu_0614, UniProt A5VJ57, EC 3.5.1.47
  N-acetyl-(2S,6S)-2,6-diaminopimelate + H2O = (2S,6S)-2,6-diaminopimelate + acetate [RHEA:20405]
  Evidence for the pathway: by sequence model
